Text mining of the figure suggests these Homo sapiens genes: CDK1, CASP9, CCNG2, GTSE1, CYCS, CDKN2A, MDM4, IGF1, STEAP3, SFN, TSC2, BID, THBS1, ATM, CDKN1A, CCNB1, TGFBR1, DCN, BMP2, CCND3, INHBA, RPS6KB1, SMAD7, EP300, ZFYVE16, MYC, CCND1, PERP, RRM2, CCND2, CDK6, BAMBI, SKP1, SMURF2, SESN2, CDK4, LTBP1, ZMAT3, CD82, CASP3, PTEN, FAS, SESN3, MDM2, CHEK2, FGF2, MAPK1, TGFB3, INHBB, PPP2CA, TGFB1, BMP7, YWHAQ, MYB, PIK3R1, IL4R, YWHAH, CCNE1, FGF7, SMAD4, E2F5, IFNAR1, GHR, KDR, FGFR1, INSR, TSC1, ITGA7, CSF1, PIK3CD, IRS1, AKT3, IL2RB, IKBKB, RAF1, BCL2, IFNAR2, GSK3B, FGF18, BCL2L11, ANGPT2, MAP2K1, RELN, PDGFRA, PDGFA, FGF20, KRAS, YWHAZ, PDGFC, FLT1, FOXO3, CCNE2, PRLR, EFNA3, EIF4E, FGF9, PPP2R3A, KITLG, FGF23, COL4A4, KIT, YWHAE, PIK3CB, COMP, PRKAA2, EPHA2, COL24A1, FGF21, PPP2R3C, PAK1, COL1A2, AMHR2

Caption: Network visualization of target genes associated with DE miRNAs in the (A) p53, (B) TGF-β, (C) PI3K-Akt and (D) Hippo signaling pathways. The network visualization represents the results of pathway enrichment analysis conducted using DIANA-miRPath (v3.0) to identify target genes associated with the six-miRNA signature. DE miRNAs and their target genes involved in the p53, TGF-β, PI3K-Akt and Hippo signaling pathways were selected and visualized using Cytoscape (v3.10.3). In the network, edges represent the miRNA–gene interactions
Paper: MicroRNA Expression Analysis and Biological Pathways in Chemoresistant Non-Small Cell Lung Cancer †. Chara Papadaki, et al. Cancers (Basel). 2025 Aug;17(15). PMC12346453, F4
Pathway figure: Network visualization of target genes associated with DE miRNAs in the (A) p53, (B) TGFB, (C) PI3K-Akt and (D) Hippo signaling pathways
